Reaction: PMF (MNXM01) [side 1] + D-galactonate (MNXM1734) [side 1] = PMF (MNXM01) [side 2] + D-galactonate (MNXM1734) [side 2]
Mass and charge balanced. Transport between compartments.

The same reaction in each source database:
- BiGG: D-Galactonate [cytosol] + H+ [cytosol] = D-Galactonate [periplasm] + H+ [periplasm]
- BiGG: D-Galactonate [cytosol] + H+ [cytosol] = D-Galactonate [extracellular] + H+ [extracellular]
- Rhea: D-galactonate(in) + H(+)(in) = D-galactonate(out) + H(+)(out)
- ModelSEED: H+ [outside] + D-Galactonate [outside] = H+ [inside] + D-Galactonate [inside]
- VMH: h [extracellular] + D-Galactonate [extracellular] => h [cytosol] + D-Galactonate [cytosol]
- VMH: h [periplasm] + D-Galactonate [periplasm] => h [cytosol] + D-Galactonate [cytosol]

Names: D-galactonate transport via proton symport (periplasm); D-galactonate transport via proton symport, reversible; TRANS-RXN-16.cp; D-galactonate transport via proton symport; galactonate:proton symport; GALCTNt2r

Source identifiers: BiGG GALCTNt2pp, BiGG GALCTNt2r, Rhea 29835, ModelSEED rxn08578, ModelSEED rxn10160, VMH GALCTNt2r, VMH GALCTNt2rpp
MetaNetX MNXR153730
